parthenolide (cpd34929) in ModelSEED biochemistry

formula C15H20O3, charge 0, mass 248.321; SMILES C=C1C(=O)O[C@@H]2[C@H]3O[C@]3(C)CC/C=C(/C)CC[C@@H]12; InChIKey KTEXNACQROZXEV-ZRPLFPEYSA-N

Synonyms: (-)-Parthenolide; (1aR,4E,7aS,10aS,10bR)-1a,5-dimethyl-8-methylidene-2,3,6,7,7a,8,10a,10b-octahydrooxireno[9,10]cyclodeca[1,2-b]furan-9(1aH)-one; 4,5-alpha-Epoxy-6-beta-hydroxygermacra-1(10),11(13)-dien-12-oic acid gamma-lactone

MetaCyc CPD-16766; ChEBI 7939

Formed in:
- O2 + Costunolide + Reduced flavin <=> H2O + H+ + Flavin + parthenolide (rxn43322)
- O2 + Costunolide + reduced [NADPH--hemoprotein reductase] <=> H2O + H+ + parthenolide + oxidized [NADPH--hemoprotein reductase] (rxn55028)
Consumed in:
- O2 + Reduced flavin + parthenolide <=> H2O + H+ + Flavin + 3beta-hydroxyparthenolide (rxn44613)
- O2 + parthenolide + reduced [NADPH--hemoprotein reductase] <=> H2O + H+ + 3beta-hydroxyparthenolide + oxidized [NADPH--hemoprotein reductase] (rxn55030)